Pentose phosphate pathway in Saccharomyces cerevisiae S288C
Subsystem of Smallbone2013 - Yeast metabolic model with modular rate law (BioModels BIOMD0000000472), a genome-scale metabolic model of Saccharomyces cerevisiae S288C. It holds 1 reaction.
The model assigns no subsystems; reactions are grouped by the KEGG pathway of their KEGG reaction, so a group may be only a fragment of its pathway.

- D-xylulose 5-phosphate ⇌ D-ribulose 5-phosphate in the cell. ribulose 5-phosphate 3-epimerase, no gene assigned.